D-galactonate degradation in Escherichia coli (strain 55989 / EAEC)

Class: Carbohydrate acid metabolism

Sub-pathway: D-glyceraldehyde 3-phosphate and pyruvate from D-galactonate
Step 1 of 3: D-galactonate dehydratase, gene dgoD (EC55989_4161), UniProt B7L836, EC 4.2.1.6
  D-galactonate = 2-dehydro-3-deoxy-D-galactonate + H2O [RHEA:18649]
  Cofactors: Mg(2+)
  Function: Catalyzes the dehydration of D-galactonate to 2-keto-3-deoxy-D-galactonate.
  Evidence for the pathway: by sequence model
